# malonate CoA-transferase
EC 2.8.3.3
Class: Transferases > Transferring sulfur-containing groups > CoA-transferases
Systematic name: acetyl-CoA:malonate CoA-transferase
Also called: malonate coenzyme A-transferase

Reaction:
- acetyl-CoA + malonate = acetate + malonyl-CoA

Reactions in KEGG:
- Acetyl-CoA + Malonate <=> Acetate + Malonyl-CoA (R00743)

Substrates:
- acetyl-CoA; malonate

Products:
- acetate; malonyl-CoA

Pathways:
- beta-Alanine metabolism (map00410)

Comment:
- The enzyme from Pseudomonas ovalis also catalyses the reaction of EC 4.1.1.9 malonyl-CoA decarboxylase.

History:
- EC 2.8.3.3 created 1961

References:
- HAYAISHI O. Enzymatic decarboxylation of malonic acid. J Biol Chem 215:125-36 (1955) PMID:14392148
- Takamura Y and Kitayama Y. Purification and some properties of malonate decarboxylase from Pseudomonas ovalis: an oligomeric enzyme with bifunctional properties. Biochem Int 3:483-491 (1981)
